Automatic matches of the figure's words to Homo sapiens gene names (unchecked): IL1B, BID, BAX, BAD

Caption: Coordinated anti‐apoptotic network in RA FLS and cross‐pathway interfaces. In RA FLS, a complex anti‐apoptotic network operates through cross‐pathway interactions: PI3K/Akt signaling upregulates Bcl‐2/Bcl‐xL expression and phosphorylates pro‐apoptotic proteins (eg., Bad), stabilizing mitochondrial outer membrane integrity and suppressing caspase cascades (eg., caspase‐9 → caspase‐3). p53 promotes mitochondrial apoptosis by transcriptionally activating Bax/PUMA/Noxa while repressing SLC7A11, depleting GSH and weakening GPX4 activity. This dual role links apoptosis to ferroptosis via lipid peroxidation. Caspase‐8 serves as a master switch: its activation triggers caspase‐3/7‐mediated apoptosis, while its inhibition permits RIPK1/RIPK3‐MLKL‐driven necroptosis. Caspase‐8 and caspase‐3 can also process gasdermins, influencing transitions between pyroptosis and apoptosis. ERS (eg., PERK/IRE1α/ATF6) and NF‐κB/PI3K‐Akt signaling converge to enhance survival programs, lower apoptotic sensitivity, and modulate pyroptosis/ferroptosis thresholds. This coordinated network highlights the interplay among survival signals, mitochondrial integrity, and cell death regulation, explaining the abnormal survival and proliferation of RA FLS under pathological conditions. The main figure was drawn by Figdraw
Paper: Dysregulation of Different Modes of Programmed Cell Death in Rheumatoid Arthritis Fibroblast‐Like Synoviocyte. Xiaorong Zhi, et al. Int J Rheum Dis. 2025 Oct 23;28(10). PMC12548005, F1
Pathway figure: Coordinated anti‐apoptotic network in RA FLS and cross‐pathway interfaces
